Pathway figure: Therapeutic potential of targeting IL-17-mediated pathway
Paper: Therapeutic Potential of IL-17-Mediated Signaling Pathway in Autoimmune Liver Diseases. Haiyan Zhang, et al. Mediators Inflamm. 2015;2015:436450. PMC4471389, F1
Automatic matches of the figure's words to Homo sapiens gene names (unchecked): TH, TYK2, CD4, IL16, IL23R
Automatic matches of the figure's words to Mus musculus gene names (unchecked): Th, Tyk2, Cd4, Il16, Stat3, Il17ra, Act1

Caption: Therapeutic potential of targeting IL-17-mediated pathway. Several novel strategies in which members of the IL-17 family can be targeted are already in use for preclinical and clinical trials, including inhibitors blocking the differentiation of TH17 cells, IL-17 family cytokines or their cognate receptors-targeted antibodies and small molecule inhibitors blocking transduction of IL-17-mediated signaling in target cells.
